A glycan

[Properties]
- Mass: 1176 (Cer)
- Composition: (Gal)1 (GalNAc)2 (Glc)1 (GlcNAc)1 (Man)1 (P)1 (Cer)1

This glycan is III6PE-Ap6-Cer.
KEGG glycan G02844
Also called: (Gal)1 (GalNAc)2 (Glc)1 (GlcNAc)1 (Man)1 (P)1 (Cer)1

[Cross-references]
- CCSD
- :
- 21426
- 31475
- 44114
- GlyTouCan:
- G14451MF
- JCGGDB:
- JCGG-STR009782
